MNXR105645: Y+LAT2 Utilized transport

Reaction: L-proline [side 1] + Na(+) [side 2] + L-glutamine [side 2] = L-proline [side 2] + Na(+) [side 1] + L-glutamine [side 1]
Mass and charge balanced. Transport between compartments.

The same reaction in each source database:
- BiGG r1711 (Y+LAT2 Utilized transport): L-Glutamine [cytosol] + Sodium [cytosol] + L-Proline [extracellular] = L-Proline [cytosol] + L-Glutamine [extracellular] + Sodium [extracellular]
- VMH r1711: Sodium [extracellular] + L-glutamine [extracellular] + L-proline [cytosol] => Sodium [cytosol] + L-glutamine [cytosol] + L-proline [extracellular]
